Tmtc4 (MGI:MGI:1921050)
GO-CAM causal activity model. Organism: Mus musculus.

Annotated activities:
- Tmtc4 has ATPase binding [PMID 30188326]
- Tmtc4 acts causally upstream of or within endoplasmic reticulum unfolded protein response (occurs in cochlea) [PMID 30188326]
- Tmtc4 acts causally upstream of or within sensory perception of sound [PMID 30188326]
- Tmtc4 acts causally upstream of or within outer hair cell apoptotic process (occurs in cochlea) [PMID 30188326]
- Tmtc4 acts causally upstream of or within positive regulation of endoplasmic reticulum calcium ion concentration (occurs in cochlea) [PMID 30188326]
Other statements:
- Tmtc4 (located in endoplasmic reticulum) [PMID 30188326]